One subsystem of OptFlux repository model iCA1273, a genome-scale metabolic model of an organism that the file does not name: 14 reactions and 15 genes.

reaction | equation | compartment | EC | gene rule | PMID
D serine dehydrogenase | NADP+ + D Serine <-> 2 Aminomalonate semialdehyde + H+ + Nicotinamide adenine dinucleotide phosphate reduced | cytosol | - | ECW_m1675 | -
L serine dehydrogenase | NADP+ + L Serine <-> 2 Aminomalonate semialdehyde + H+ + Nicotinamide adenine dinucleotide phosphate reduced | cytosol | 1.1.1.276 | ECW_m1675 | -
glycerate kinase | ATP + R Glycerate -> D Glycerate 2 phosphate + ADP + H+ | cytosol | 2.7.1.165, 2.7.1.31 | ECW_m3392 | -
N methyltryptophan oxidase | N Methyltryptophan + H2O + O2 -> Formaldehyde + Hydrogen peroxide + L Tryptophan | cytosol | 1.5.3.2 | ECW_m1166 | -
phosphoglycerate dehydrogenase | 3 Phospho D glycerate + NAD+ -> 3 Phosphohydroxypyruvate + H+ + Nicotinamide adenine dinucleotide reduced | cytosol | 1.1.1.95 | ECW_m3168 | -
phosphoserine transaminase | 3 Phosphohydroxypyruvate + L Glutamate -> 2 Oxoglutarate + O Phospho L serine | cytosol | 2.6.1.52 | ECW_m1017 | -
phosphoserine phosphatase L serine | H2O + O Phospho L serine -> Phosphate + L Serine | cytosol | 3.1.3.3 | ECW_m4750 | -
glycine hydroxymethyltransferase reversible | L Serine + 5 6 7 8 Tetrahydrofolate <-> Glycine + H2O + 5 10 Methylenetetrahydrofolate | cytosol | 2.1.2.1 | ECW_m2777 | -
glycine C acetyltransferase | Acetyl CoA + Glycine <-> L 2 Amino 3 oxobutanoate + CoA | cytosol | 2.3.1.29, 2.3.1.37 | ECW_m3896 | -
L serine deaminase | L Serine -> Ammonium + Pyruvate | cytosol | 4.3.1.15, 4.3.1.17, 4.3.1.19 | ECW_m3381 or ECW_m1984 or ECW_m3007 or ECW_m4007 | -
phospho L serine phosphatase periplasmic | H2O + O Phospho L serine -> Phosphate + L Serine | periplasm | 3.1.3.3 | ECW_m4420 | -
sarcosine oxidase | H2O + O2 + Sarcosine -> Formaldehyde + Glycine + Hydrogen peroxide | cytosol | 1.5.3.1 | ECW_m1166 | -
D serine deaminase | D Serine -> Ammonium + Pyruvate | cytosol | 4.3.1.18 | ECW_m2599 | -
L threonine dehydrogenase | NAD+ + L Threonine -> L 2 Amino 3 oxobutanoate + H+ + Nicotinamide adenine dinucleotide reduced | cytosol | 1.1.1.103 | ECW_m3895 | -

Subsystem: Glycine and Serine Metabolism